Liquid-liquid phase separation of FXR1 drives spermatogenesis by activating translation of stored mRNAs (Human)
GO-CAM causal activity model. Organism: Homo sapiens.
Gene products: EIF4G3, FXR1

Activities in causal order:
1. mRNA 3'-UTR AU-rich region binding, enabled by FXR1 [PMID 34731628]
   occurs in: cytoplasm (part of spermatid) [PMID 30770808]
   part of: positive regulation of translation (part of spermatid development) [PMID 34731628]
   directly positively regulates (+) step 2 (FXR1 molecular condensate scaffold activity)
2. molecular condensate scaffold activity, enabled by FXR1 [PMID 35951695]
   occurs in: cytoplasm (part of spermatid) [PMID 35951695]
   part of: membraneless organelle assembly (part of positive regulation of translation (part of spermatid development)) [PMID 35951695]
   directly positively regulates (+) step 3 (EIF4G3 translation initiation factor activity)
3. translation initiation factor activity, enabled by EIF4G3 [PMID 35951695]
   occurs in: cytoplasm (part of spermatid) [PMID 35951695]
   part of: positive regulation of translation (part of spermatid development) [PMID 35951695]